Type: protein
Organism: Homo sapiens

Curated causal relations that act on it:
Ub:E2 (complex: E2 conjugating enzyme, Ubiquitin) up-regulates the activity of [this protein] by ubiquitination.
  Evidence (PMID 34199813; Homo sapiens): The ubiquitination process is mediated sequentially by three classes of enzymes consisting of a Ub-activating enzyme E1, a Ub-conjugating enzyme E2, and a Ub ligase E3. Ub is first activated by E1 in an adenosine 5′-triphosphate (ATP)-dependent manner t

Regulated entity: PDZRN4
Identifier: Q6ZMN7
Protein name: PDZ domain-containing RING finger protein 4